NTN1: pathway-derived functional interactions
Reactome functional interaction network. Organism: Homo sapiens.

NTN1 acts on [activation, catalysis, same complex, shared input] CDC42, RAC1.
NTN1 acts on [activation, same complex, shared input] PITPNA, TRIO.
NTN1 acts on [activation] MAP1B, MAP2K1, MAP2K2, PIK3CA, PIK3R1, PLCG1, RHOA.
NTN1 acts on and is acted on by [activation, same complex, same reaction, shared input] FYN.
NTN1 inhibits (-) [inhibition] DAPK1.
NTN1 is acted on by [catalysis, same complex, shared input] SRC.
NTN1 is functionally linked, without direction, to [same complex, shared input] ABLIM1, ABLIM2, ABLIM3, AGAP2, BCAR1, DCC, DOCK1, DSCAM, ELMO1, MYO10, NCK1, NEO1, PAK1, PTK2, PTPN11, ROBO3, SIAH1, SIAH2, UNC5A, UNC5B, UNC5C, UNC5D, WASL, YES1.